MNXR171769: reaction in the MetaNetX namespace

Reaction: N-(9Z-octadecenoyl) ethanolamine + phosphate = N-(9Z-octadecenoyl)-ethanolamine phosphate + H2O
Mass and charge balanced.
Compounds:
- N-(9Z-octadecenoyl) ethanolamine (MNXM107386; chebi:71466), C20H39NO2, charge 0, SMILES CCCCCCCC/C=C\CCCCCCCC(=O)NCCO
- phosphate (MNXM9; chebi:43474), HO4P, charge -2, SMILES [H]OP(=O)([O-])[O-]
- N-(9Z-octadecenoyl)-ethanolamine phosphate (MNXM747948; chebi:145465), C20H38NO5P, charge -2, SMILES CCCCCCCC/C=C\CCCCCCCC(=O)NCCOP(=O)([O-])[O-]
- H2O (WATER; mnx:WATER), H2O, charge 0, SMILES [H]O[H]

The same reaction in each source database:
- Rhea 62160: N-(9Z-octadecenoyl)-ethanolamine phosphate + H2O = N-(9Z-octadecenoyl) ethanolamine + phosphate
